D-ribose degradation in Escherichia coli (strain SMS-3-5 / SECEC)

Class: Carbohydrate metabolism

Sub-pathway: D-ribose 5-phosphate from beta-D-ribopyranose
Step 1 of 2: D-ribose pyranase, gene rbsD (EcSMS35_4116), UniProt B1LL75, EC 5.4.99.62
  beta-D-ribopyranose = beta-D-ribofuranose [RHEA:25432]
  Location: Cytoplasm
  Function: Catalyzes the interconversion of beta-pyran and beta-furan forms of D-ribose.
  Evidence for the pathway: by sequence model
